# AseR regulon

Organism: Oceanobacillus iheyensis HTE831
Source: RegPrecise 3
Regulator type: Transcription factor
Regulation mode: repressor
Size: 3 genes in 1 operons
Method: comparative genomics reconstruction; positions are relative to the first gene's start codon

Regulated operons:
- aseR-aseA-arsC. Sites: AACATAAGCATTGACTTATATA at -60 (score 6); TATATAAGCAAATGCTTATATA at -44 (score 7.4). Genes: aseR (OB2425): Transcriptional regulator of arsenic resistance, ArsR family; aseA (OB2424): Arsenic efflux pump protein; arsC (OB2423): Arsenate reductase (EC 1.20.4.1).

Biological process: Arsenic resistance
Effector: Arsenite
Regulator family: ArsR
Regulator locus tag: OB2425
Regulog: AseR - Bacillales
